Text mining of the figure suggests these Homo sapiens genes: NOTCH1, NOTCH2, CD44, CTNNB1, BAX, TGFA, NANOG, MTOR

Caption: This diagram shows that cancer radioresistance is associated with several different pathways (PI3K/Akt/mTOR, ERK, glycolysis, VEGF, Notch and WNT/β-catenin pathway) as well as CSCs. We have recently demonstrated that the PI3K/Akt/mTOR signaling pathway is associated with the regulation of CSC phenotypes (CD44, CD44v6, CD326, ALDH1, Nanog and Snail) in CaP radioresistance []. Notes: FzR: Frizzled receptor.
Paper: Cancer stem cells and signaling pathways in radioresistance. Lei Chang, et al. Oncotarget. 2016 Mar 8;7(10):11002-11017. PMC4905454, Figure 3
Pathway figure: Cancer stem cells and signaling pathways in radioresistance
